Organism: Lactococcus lactis subsp. lactis (strain IL1403) (Streptococcus lactis)

Member: N-acetylmuramic acid 6-phosphate etherase, gene murQ (LL1130), UniProt Q9CGG6, EC 4.2.1.126
  N-acetyl-D-muramate 6-phosphate + H2O = N-acetyl-D-glucosamine 6-phosphate + (R)-lactate [RHEA:26410]
  Function: Specifically catalyzes the cleavage of the D-lactyl ether substituent of MurNAc 6-phosphate, producing GlcNAc 6-phosphate and D-lactate.
  Evidence for the pathway: by sequence model

Pathway: N-acetylmuramate degradation (amino-sugar metabolism) in Lactococcus lactis subsp. lactis (strain IL1403) (Streptococcus lactis).
